iEcolC_1368: Threonine and Lysine Metabolism
Organism: Escherichia coli ATCC 8739
19 reactions and 19 genes.

1. Aspartate kinase (ASPK), EC 2.7.2.4
   L-Aspartate + ATP <=> 4-Phospho-L-aspartate + ADP  (cytosol)
   Genes: EcolC_3653 or EcolC_4075 or EcolC_4006

2. Aspartate-semialdehyde dehydrogenase (ASAD), EC 1.2.1.11
   L-Aspartate 4-semialdehyde + NADP+ + Phosphate <=> 4-Phospho-L-aspartate + H+ + NADPH  (cytosol)
   Genes: EcolC_0279

3. L-allo-threonine dehydrogenase (ATHRDHr), EC 1.1.1.381
   L-Allo-threonine + NADP+ <=> L-2-Amino-3-oxobutanoate + H+ + NADPH  (cytosol)
   Genes: EcolC_2119

4. L-2-amino-3-oxobutanoate decarboxylation (spontaneous) (AOBUTDs), EC 1.1.1.381
   L-2-Amino-3-oxobutanoate + H+ => Aminoacetone + CO2  (cytosol)
   Genes: none (spontaneous)

5. Aminopropanol dehydrogenase reversible (APPLDHr), EC 2.3.1.37, 1.1.1.75
   Aminoacetone + H+ + NADH <=> 1-Aminopropan-2-ol + NAD+  (cytosol)
   Genes: EcolC_4070

6. Homoserine dehydrogenase (NADPH) (HSDy), EC 1.1.1.3
   L-Homoserine + NADP+ <=> L-Aspartate 4-semialdehyde + H+ + NADPH  (cytosol)
   Genes: EcolC_4075 or EcolC_3653

7. Dihydrodipicolinate synthase (DHDPS)
   L-Aspartate 4-semialdehyde + Pyruvate => 2,3-Dihydrodipicolinate + 2 H2O + H+  (cytosol)
   Genes: EcolC_1198

8. Dihydrodipicolinate reductase (NADPH) (DHDPRy), EC 1.3.1.26
   2,3-Dihydrodipicolinate + H+ + NADPH => NADP+ + 2,3,4,5-Tetrahydrodipicolinate  (cytosol)
   Genes: EcolC_3624

9. Tetrahydrodipicolinate succinylase (THDPS), EC 2.3.1.117
   H2O + Succinyl-CoA + 2,3,4,5-Tetrahydrodipicolinate => CoA + N-Succinyl-2-L-amino-6-oxoheptanedioate  (cytosol)
   Genes: EcolC_3494

10. Succinyldiaminopimelate transaminase (SDPTA), EC 2.6.1.17
   2-Oxoglutarate + N-Succinyl-LL-2,6-diaminoheptanedioate <=> L-Glutamate + N-Succinyl-2-L-amino-6-oxoheptanedioate  (cytosol)
   Genes: EcolC_0353

11. Homoserine kinase (HSK), EC 2.7.1.39
   ATP + L-Homoserine => ADP + H+ + O-Phospho-L-homoserine  (cytosol)
   Genes: EcolC_3652

12. Threonine synthase (THRS), EC 4.2.3.1
   H2O + O-Phospho-L-homoserine => Phosphate + L-Threonine  (cytosol)
   Genes: EcolC_3651

13. Threonine aldolase (THRA), EC 4.1.2.5, 4.1.2.48
   L-Threonine => Acetaldehyde + Glycine  (cytosol)
   Genes: EcolC_1126 or EcolC_2726

14. Phospho-L-threonine phosphatase (periplasmic) (PTHRpp), EC 3.1.3
   H2O + L-Threonine O-3-phosphate => Phosphate + L-Threonine  (periplasm)
   Genes: EcolC_3972

15. Succinyl-diaminopimelate desuccinylase (SDPDS), EC 3.5.1.18
   H2O + N-Succinyl-LL-2,6-diaminoheptanedioate => LL-2,6-Diaminoheptanedioate + Succinate  (cytosol)
   Genes: EcolC_1205

16. Diaminopimelate epimerase (DAPE), EC 5.1.1.7
   LL-2,6-Diaminoheptanedioate <=> Meso-2,6-Diaminoheptanedioate  (cytosol)
   Genes: EcolC_4198

17. Diaminopimelate decarboxylase (DAPDC), EC 4.1.1.20
   Meso-2,6-Diaminoheptanedioate + H+ => CO2 + L-Lysine  (cytosol)
   Genes: EcolC_0877

18. Lysine decarboxylase (LYSDC), EC 4.1.1.18
   H+ + L-Lysine => 1,5-Diaminopentane + CO2  (cytosol)
   Genes: EcolC_3474

19. L-allo-Threonine Aldolase (THRA2)
   L-Allo-threonine => Acetaldehyde + Glycine  (cytosol)
   Genes: EcolC_1126 or EcolC_2726

Genes: EcolC_0279, EcolC_3653, EcolC_4075, EcolC_4006, EcolC_4070, EcolC_2119, EcolC_0877, EcolC_4198, EcolC_3624, EcolC_1198, EcolC_3652, EcolC_3474, EcolC_3972, EcolC_1205, EcolC_0353, EcolC_1126, EcolC_2726, EcolC_3494, EcolC_3651